PPP3CC (protein phosphatase 3, catalytic subunit, gamma isozyme)
Signalling relations curated in SPIKE. Organism: Homo sapiens.

- Member of: PPP3 (Calcineurin) (complex)